MNXR106150: Resistance-Nodulation-Cell Division (RND)

Reaction: hydrogencarbonate (MNXM1094693) [side 1] + Leukotriene F4 cytosol (MNXM1104641) [side 2] + S-glutathionyl-ethacrynic-acid (MNXM162248) [side 1] = hydrogencarbonate (MNXM1094693) [side 2] + Leukotriene F4 cytosol (MNXM1104641) [side 1] + S-glutathionyl-ethacrynic-acid (MNXM162248) [side 2]
Mass and charge balanced. Transport between compartments.
Compounds:
- hydrogencarbonate (MNXM1094693; chebi:17544), CHO3, charge -1, SMILES [H]OC(=O)[O-]
- Leukotriene F4 cytosol (MNXM1104641; biggM:leuktrF4), C28H42N2O8S, charge -2, SMILES CCCCC/C=C\C/C=C\C=C\C=C\[C@@H](SC[C@H](NC(=O)CC[C@@H]([NH3+])C(=O)[O-])C(=O)[O-])[C@@H](O)CCCC(=O)[O-]
- S-glutathionyl-ethacrynic-acid (MNXM162248; biggM:HC02201), C23H27Cl2N3O9S, charge 0, SMILES C=C(CC)C(=O)C1=C(Cl)C(Cl)=C(OCC(=O)SC[C@H](NC(=O)CC[C@H](N)C(=O)O)C(=O)NCC(=O)O)C=C1
EC numbers: 2.A.60.1.5

The same reaction in each source database:
- BiGG r2253 (Resistance-Nodulation-Cell Division (RND)): Bicarbonate [extracellular] + Leukotriene F4 cytosol [cytosol] + S-glutathionyl-ethacrynic-acid [extracellular] = Bicarbonate [cytosol] + Leukotriene F4 cytosol [extracellular] + S-glutathionyl-ethacrynic-acid [cytosol]
